MNXR101755: Methylglyoxal exchange

Reaction: methylglyoxal (MNXM310) [side 1] = methylglyoxal (MNXM310) [side 2]
Mass and charge balanced. Transport between compartments.
Compounds:
- methylglyoxal (MNXM310; chebi:17158), C3H4O2, charge 0, SMILES CC(=O)C=O

The same reaction in each source database:
- BiGG EX_mthgxl_e (Methylglyoxal exchange): Methylglyoxal [model boundary] = Methylglyoxal [extracellular]
- BiGG MTHGXLt (Methylglyoxal transport (cytosol to extracellular)): Methylglyoxal [extracellular] = Methylglyoxal [cytosol]
- ModelSEED rxn33744 (TR_met971_c_x): 2-Oxopropanal [inside] = 2-Oxopropanal [outside]
- ModelSEED rxn33747 (TR_met971_c_p): 2-Oxopropanal [inside] = 2-Oxopropanal [outside]
- VMH MTHGXLt: methylglyoxal [cytosol] => methylglyoxal [extracellular]
